Metabolic pathway of loxoprofen and its metabolites
Assessing Drug Interaction and Pharmacokinetics of Loxoprofen in Mice Treated with CYP3A Modulators. Sanjita Paudel, et al. Pharmaceutics. 2019 Sep;11(9):479. PMC6781309, F3

Text mining of the figure suggests these Homo sapiens genes: LOX
